Organism: Homo sapiens

Regulation collected from pathway and interaction resources:
- AR (Androgen receptor) regulates transcription of [this gene product] [HTRIdb; PMID 20610535]
- FOXP3 (Forkhead box protein P3) regulates transcription of [this gene product] [HTRIdb; PMID 20554955]

Intercellular roles and location: extracellular, intracellular, receptor, transmembrane

Target: PTGIS
Identifier: Q16647
Protein name: Prostacyclin synthase